L-homocysteine biosynthesis in Maricaulis maris (strain MCS10) (Caulobacter maris)

Class: Amino-acid biosynthesis

Sub-pathway: L-homocysteine from S-adenosyl-L-homocysteine
Step 1 of 1: Adenosylhomocysteinase, gene ahcY (Mmar10_2440), UniProt Q0ALW1, EC 3.13.2.1
  S-adenosyl-L-homocysteine + H2O = L-homocysteine + adenosine [RHEA:21708]
  Cofactors: NAD(+)
  Location: Cytoplasm
  Function: May play a key role in the regulation of the intracellular concentration of adenosylhomocysteine.
  Evidence for the pathway: by sequence model
